ergost-7-enol (cpd32825) in ModelSEED biochemistry

formula C28H48O, charge 0, mass 400.687; SMILES CC(C)[C@@H](C)CC[C@@H](C)[C@H]1CC[C@H]2C3=CC[C@H]4C[C@@H](O)CC[C@]4(C)[C@H]3CC[C@]12C; InChIKey PUGBZUWUTZUUCP-ZRKHGVCBSA-N

Synonyms: (5alpha)-ergost-7beta-en-3-ol; delta7-ergostenol; ergosta-7-en-3 beta-ol; fungisterol; gamma-ergostenol

MetaCyc CPD-14893

Formed in:
- NADPH + H+ + ergosta-7,25(27)-dienol => NADP + ergost-7-enol (rxn42400)
Consumed in:
- O2 + 2 H+ + 2 FERROCYTOCHROME-B5 + ergost-7-enol <=> 2 H2O + 2 FERRICYTOCHROME-B5 + ergosta-5,7-dienol (rxn46108)